Organism: Homo sapiens

Regulation collected from pathway and interaction resources:
Signalling regulators without a cited paper, each activates [this gene product]: PRKN [KEGG-MEDICUS]
HIF1A (Hypoxia-inducible factor 1-alpha) regulates transcription of [this gene product] [HTRIdb; PMID 19828020]
Binding partners, no direction known: [this gene product] [DIP, HINT, IntAct, Lit-BM-17; PMID 17766439, 17766440, 19574633, 21636891, 23271805, 35538231]

Intercellular roles and location: intracellular, transmembrane, transmembrane predicted

Target: CISD1
Identifier: Q9NZ45
Protein name: CDGSH iron-sulfur domain-containing protein 1